Organisms with evidence: Chlamydomonas reinhardtii, Glycine max, Arabidopsis thaliana, Ricinus communis
Source: PlantCyc 17.0

Reaction steps:
1. H+ + L-serine => ethanolamine + CO2 (EC 4.1.1)
   enzyme: serine decarboxylase [Brassica napus], encoded by BnSDC
   enzyme: serine decarboxylase [Spinacia oleracea], gene not recorded
   enzyme: serine decarboxylase [Arabidopsis thaliana], gene not recorded (protein AT1G43710-CPLX)
2. ethanolamine + ATP => H+ + O-phosphoethanolamine + ADP (EC 2.7.1.82)
   enzyme: ethanolamine kinase [Spinacia oleracea], gene not recorded; activated by EGTA; inhibited by Ca2+, o-phenanthroline
   enzyme: ethanolamine kinase [Glycine max], gene not recorded; inhibited by EDTA, iodoacetamide, N-ethylmaleimide
3. H+ + O-phosphoethanolamine + CTP => CDP-ethanolamine + pyrophosphate (EC 2.7.7.14)
   enzyme: CTP:ethanolaminephosphate cytidylyltransferase [Ricinus communis], gene not recorded (protein CDP-ethanolamine synthase); located in endoplasmic reticulum membrane; evidence: PMID 1657910. Note: CTP:ethanolaminephosphate cytidylyltransferase (CDP-ethanolamine synthase) activity has been detected in castor bean. It was shown that 80% of the total enzyme activity resides on the outer membrane of mitochondria, whereas the remaining 20% activity resides on ER. The mitochondrial and the ER CDP-ethanolamine synthases have similar pH optimum, cation requirements and substrate Km values, yet they differ in catalytic velocities.
   enzyme: ethanolamine-phosphate cytidylyltransferase [Arabidopsis thaliana], encoded by AT2G38670
   enzyme: CTP:ethanolaminephosphate cytidylyltransferase [Ricinus communis], gene not recorded (protein CDP-ethanolamine synthase); evidence: PMID 1657910. Note: CTP:ethanolaminephosphate cytidylyltransferase (CDP-ethanolamine synthase) activity has been detected in castor bean. It was shown that 80% of the total enzyme activity resides on the outer membrane of mitochondria, whereas the remaining 20% activity resides on ER. The mitochondrial and the ER CDP-ethanolamine synthases have similar pH optimum, cation requirements and substrate Km values, yet they differ in catalytic velocities.
4. a 1,2-diacyl-sn-glycerol + CDP-ethanolamine => a phosphatidylethanolamine + CMP + H+ (EC 2.7.8.1)
   enzyme: phosphatidyltransferase [Chlamydomonas reinhardtii], encoded by EPT1 (CHLREDRAFT_79396); evidence: PMID 15369819. Note: Ethanolamine phosphotransferase, ortholog to arabidopsis genes : AT1G135601, AT1G135602 (AMINOALCOHOLPHOSPHOTRANSFERASE) CDP-Etn:DAG Ethanolamine phosphotransferase in Kennedy pathway for PtdEtn biosynthesis MapMan: 11.3 lipid metabolism.Phospholipid synthesis
   enzyme: ethanolaminephosphotransferase [Arabidopsis thaliana], encoded by ATAAPT2 (AT3G25585), AT1G13560

Genes (5): BnSDC, AT2G38670, EPT1, ATAAPT2, AT1G13560

This is the pathway phosphatidylethanolamine biosynthesis II

Identifier: PWY4FS-6
Pathway class: Phosphatidylethanolamine Biosynthesis
Part of: superpathway of phospholipid biosynthesis II (plants)
References: PMID 17449644

Summary:
Phospholipids are the major structural components of biological membranes in plants, animals, and yeasts. In plants, phospholipids predominate extra-chloroplast membranes including the plasma membrane, mitochondria membrane, endoplasmic reticulum, and microsomal membrane, with phosphatidylcholine and phosphatidylethanolamine being the major constituents. Phospholipids are mostly synthesized in the endoplasmic reticulum membrane. Once synthesized, they are transported to other phospholipid containing membranes. There are at least three different pathways contribute to phosphatidylethanolamine biosynthesis, the decarboxylation pathway (phosphatidylserine and phosphatidylethanolamine biosynthesis I), the phosphoethanolamine transfer pathway (depicted here), and the base (head group) exchange reaction (a phosphatidylethanolamine + L-serine <=> a phosphatidylserine + ethanolamine). The phosphoethanolamine transfer pathway (this one) is believed to be the major pathway in phosphatidylserine biosynthesis.
